Candidate Homo sapiens genes, from OCR of the figure and alias matching: TSPAN8, BTG2, TGFBR3

Caption: VEGF: vascular endothelial growth factor, MMPs: matrix metalloproteinases, UPA: urokinase-type plasminogen activator, HUVECS:Human umbilical vein endothelial cells. Mechanisms by which sEVs promote angiogenesis when secreted to distant organs. When sEVs reach distant organs, TSPAN8 and other four asppanins carried on them can enhance the expression of pro-vascular factors such as VEGF, MMPs and UPA. Secondly, miRNA, circ-iars and other components carried by pancreatic cancer-derived sEVs promote angiogenesis by inducing HMVEC growth. In addition, non-tumor cell-derived sEVs can also promote angiogenesis. TAMS-derived sEVs promote angiogenesis by activating the TGF-β signaling pathway and down-regulating TGFbR3
Paper: Small extracellular vesicles: from mediating cancer cell metastasis to therapeutic value in pancreatic cancer. Wenjie Zhang, et al. Cell Commun Signal. 2022;20:1. PMC8722298, F2
Pathway figure: Small extracellular vesicles: from mediating cancer cell metastasis to therapeutic value in pancreatic cancer
